Reaction: tRNA(Cys) + SepCysS <-> Enzyme-ligand complex (SABIO-RK)

Methanocaldococcus jannaschii: enzyme, pscS (Q59072). Source: Aminoacylation of tRNA with phosphoserine for synthesis of cysteinyl-tRNA(Cys) (PMID 18425141).
  - SepCysS + tRNA(Cys) => Enzyme-ligand complex